G2/M Cell Cycle Arrest and Tumor Selective Apoptosis of Acute Leukemia Cells by a Promising Benzophenone Thiosemicarbazone Compound
G2/M Cell Cycle Arrest and Tumor Selective Apoptosis of Acute Leukemia Cells by a Promising Benzophenone Thiosemicarbazone Compound. Maia Cabrera, et al. PLoS One. 2015;10(9):e0136878. PMC4567328, F10

T44Bf induces chronic prometaphase arrest, associated to SAC permanent activation through a currently unknown mechanism. This is evidenced by Cyclin A downregulation, increased Cyclin B1 levels and condensed chromosomes visualization. This chronic arrest leads to an apoptotic response involving mitochondrial signaling pathway activation and up-regulation of ERK pathway, which is a requisite for T44Bf-induced cell death.
